Tgfbi (MGI:MGI:99959)
Organism: Mus musculus
Type: Gene Ontology causal activity model

Annotated activities:
- Tgfbi has extracellular matrix binding [direct assay: PMID 18757743]
- Tgfbi acts causally upstream of or within extracellular matrix organization [direct assay: PMID 18757743]
- Tgfbi acts causally upstream of or within cell adhesion [direct assay: PMID 12963107]
Other statements:
- Tgfbi (located in extracellular matrix) [direct assay: PMID 12963107]
- Tgfbi (located in extracellular region) [direct assay: PMID 12838408]